# diguanylate cyclase
EC 2.7.7.65
Class: Transferases > Transferring phosphorus-containing groups > Nucleotidyltransferases
Systematic name: GTP:GTP guanylyltransferase (cyclizing)
Also called: DGC; PleD

Reaction
2 GTP = 2 diphosphate + cyclic di-3',5'-guanylate

Reactions in KEGG
2 GTP <=> 3',5'-Cyclic diGMP + 2 Diphosphate (R08057)

Substrates
GTP

Products
diphosphate; cyclic di-3',5'-guanylate

Comment
A GGDEF-domain-containing protein that requires Mg2+ or Mn2+ for activity. The enzyme can be activated by BeF3, a phosphoryl mimic, which results in dimerization [3]. Dimerization is required but is not sufficient for diguanylate-cyclase activity [3]. Cyclic di-3',5'-guanylate is an intracellular signalling molecule that controls motility and adhesion in bacterial cells. It was first identified as having a positive allosteric effect on EC 2.4.1.12, cellulose synthase (UDP-forming) [1].

Orthologs
diguanylate cyclase (K20960)
two-component system, chemotaxis family, response regulator WspR (wspR, K11444)
diguanylate cyclase (mucR, K21023)
diguanylate cyclase (yedQ, K21085): E. coli dgcQ
diguanylate cyclase (tpbB, K21021): E. coli dgcN
diguanylate cyclase (dge1, K18967)
diguanylate cyclase (ydaM, K21088): E. coli dgcM
two-component system, cell cycle response regulator (pleD, K02488)
diguanylate cyclase (vpvC, K20961)
diguanylate cyclase (cdgH, K20957)
diguanylate cyclase (acgB, K20954)
diguanylate cyclase (cdgM, K20959)
diguanylate cyclase (cdgA, K20956)
diguanylate cyclase (yegE, K21084): E. coli dgcE
diguanylate cyclase (roeA, K21022)
diguanylate cyclase (sadC, K21019)
diguanylate cyclase (dgcB, K13590)
diguanylate cyclase (K13069): E. coli dosC, dgcZ, dgcP
diguanylate cyclase (siaD, K21020)
diguanylate cyclase (cdgL, K20958)
diguanylate cyclase (adrA, K18968): E. coli dgcC
diguanylate cyclase (cdgK, K20955)

History
EC 2.7.7.65 created 2008

References
Ryjenkov DA et al. Cyclic diguanylate is a ubiquitous signaling molecule in bacteria: insights into biochemistry of the GGDEF protein domain. J Bacteriol 187:1792-8 (2005) PMID:15716451
Mendez-Ortiz MM et al. Genome-wide transcriptional profile of Escherichia coli in response to high levels of the second messenger 3',5'-cyclic diguanylic acid. J Biol Chem 281:8090-9 (2006) PMID:16418169
Paul R et al. Activation of the diguanylate cyclase PleD by phosphorylation-mediated dimerization. J Biol Chem 282:29170-7 (2007) PMID:17640875
